Organism: Helicobacter pylori (strain Shi470)

Sub-pathway: dUMP from dCTP (dUTP route)
Step 1 of 2: dCTP deaminase, gene dcd (HPSH_05555), UniProt B2UUI8, EC 3.5.4.13
  dCTP + H2O + H(+) = dUTP + NH4(+) [RHEA:22680]
  Evidence for the pathway: by sequence model
Step 2 of 2: Deoxyuridine 5'-triphosphate nucleotidohydrolase, gene dut (HPSH_02485), UniProt B2USW5, EC 3.6.1.23
  dUTP + H2O = dUMP + diphosphate + H(+) [RHEA:10248]
  Cofactors: Mg(2+)
  Evidence for the pathway: by sequence model

Pathway: dUMP biosynthesis (pyrimidine metabolism) in Helicobacter pylori (strain Shi470).
